# Acetyl-coenzyme A synthetase 2 (ACS2, YLR153C, UniProt P52910); also called Acetate--CoA ligase 2, Acyl-activating enzyme 2

Organism: Saccharomyces cerevisiae S288C
EC: 6.2.1.1
Location: Cytoplasm. Nucleus.
General function: Involved in acetate-CoA ligase activity
Specific function: Catalyzes the production of acetyl-CoA. Provides the acetyl-CoA source for histone acetylation in the nucleus. "Anaerobic" isozyme of acetyl-coenzyme A synthetase, which is required for growth on fermentable carbon sources such as glucose. May be involved in the PDH (pyruvate dehydrogenase complex) bypass

## Pathways
Pyruvate metabolism (PW002447); Glycolysis / Gluconeogenesis (ec00010); Methane metabolism (ec00680); Propanoate metabolism (ec00640); Pyruvate metabolism (ec00620)

## Metabolites
Coenzyme A; Acetic acid; Adenosine monophosphate; Adenosine triphosphate; Pyrophosphate; Acetyl-CoA; propionyl-CoA; propionic acid; Acetyl adenylate

## Gene Ontology
Function: catalytic activity; ligase activity; binding; nucleoside binding; purine nucleoside binding; adenyl nucleotide binding; adenyl ribonucleotide binding; ligase activity, forming carbon-sulfur bonds; CoA-ligase activity; AMP binding; acetate-CoA ligase activity
Process: metabolic process

## References
PMID 7649171, PMID 9169871, PMID 8910545, PMID 14562095, PMID 14562106, PMID 12872131, PMID 16857587, PMID 18407956